5,6,7,8-tetrahydromethanopterin biosynthesis in Methanobrevibacter smithii (strain ATCC 35061 / DSM 861 / OCM 144 / PS)

Class: Cofactor biosynthesis

Member: GTP cyclohydrolase MptA, gene mptA (Msm_1033), UniProt A5UM10, EC 3.5.4.39
  GTP + H2O = 7,8-dihydroneopterin 2',3'-cyclic phosphate + formate + diphosphate + H(+) [RHEA:25860]
  Cofactors: Fe(2+)
  Evidence for the pathway: by sequence model
